TMLHE-AS1 (Homo sapiens): relations recorded in Comparative Toxicogenomics Database

TMLHE-AS1 is affected by sodium arsenite [PMID 29301061].